MNXR160156: Transport of Octadecenoyl Coenzyme A into Mitochondrial Matrix

Reaction: O-(9Z)-octadecenoyl-(R)-carnitine [side 1] = O-(9Z)-octadecenoyl-(R)-carnitine [side 2]
Mass and charge balanced. Transport between compartments.

The same reaction in each source database:
- BiGG OCTDECCACT (Transport of Octadecenoyl Coenzyme A into Mitochondrial Matrix): Octadecenoyl Carnitine (Hypothetical, Position Of Double Bond Unknown) [mitochondrion] = Octadecenoyl Carnitine (Hypothetical, Position Of Double Bond Unknown) [cytosol]
- VMH C181CRNt: octadecenoyl carnitine [cytosol] => octadecenoyl carnitine [mitochondrion]
- VMH ODECRNtr: octadecenoyl carnitine [extracellular] => octadecenoyl carnitine [cytosol]
